NH4(+)(in) = NH4(+)(out)
Rhea reaction RHEA:28747

Left side:
- NH4(+) [ammonium] (inside): CHEBI:28938; formula H4N, charge 1; SMILES [NH4+]
Right side:
- NH4(+) [ammonium] (outside): CHEBI:28938; formula H4N, charge 1; SMILES [NH4+]
Reaction SMILES (left to right): [H][N+]([H])([H])[H]>>[H][N+]([H])([H])[H]
Status: approved, transport across a membrane, chemically balanced.
Cross-references: Reactome R-HSA-444416.3; MetaCyc RXN-9615; EcoCyc TRANS-RXN0-206

Enzymes curated in Swiss-Prot (88 proteins, 17 organisms):
- Bos taurus (Bovine): CHRNA7, Neuronal acetylcholine receptor subunit alpha-7 (P54131; by similarity); CNGA1, Cyclic nucleotide-gated channel alpha-1 (Q00194; experimental; PMID:10352032, PMID:2481236); CNGA2, Cyclic nucleotide-gated channel alpha-2 (Q03041; by similarity); KCNK1, Potassium channel subfamily K member 1 (Q0P5A0; by similarity); CNGB1, Cyclic nucleotide-gated channel beta-1 (Q28181; experimental; PMID:10352032); CNGA3, Cyclic nucleotide-gated channel alpha-3 (Q29441; experimental; PMID:7512693, PMID:8170936); CLDN15, Claudin-15 (Q2KIY2; by similarity); RHCG, Ammonium transporter Rh type C (Q2T9S6; physiological direction left-to-right and right-to-left; by similarity); CLDN10, Claudin-10 (Q5E9L0; by similarity); RHBG, Ammonium transporter Rh type B (Q95M77; physiological direction left-to-right and right-to-left; by similarity); RHAG, Ammonium transporter Rh type A (Q9GKN7; by similarity)
- Homo sapiens (Human): KCNK1, Potassium channel subfamily K member 1 (O00180; experimental; PMID:21653227); AQP9, Aquaporin-9 (O43315; by similarity); CNGA1, Cyclic nucleotide-gated channel alpha-1 (P29973; by similarity); CHRNA7, Neuronal acetylcholine receptor subunit alpha-7 (P36544; experimental; PMID:33735609); CLDN15, Claudin-15 (P56746; experimental; PMID:31188544, PMID:35650657); CLDN10, Claudin-10 (P78369; experimental; PMID:35650657); RHAG, Ammonium transporter Rh type A (Q02094; experimental; PMID:15856280, PMID:19273840, PMID:21849667, PMID:24077989, PMID:26354748); AQP6, Aquaporin-6 (Q13520; by similarity); CNGB1, Cyclic nucleotide-gated channel beta-1 (Q14028; by similarity); CNGA2, Cyclic nucleotide-gated channel alpha-2 (Q16280; by similarity); CNGA3, Cyclic nucleotide-gated channel alpha-3 (Q16281; by similarity); CNGA4, Cyclic nucleotide-gated channel alpha-4 (Q8IV77; by similarity); RHBG, Ammonium transporter Rh type B (Q9H310; physiological direction left-to-right and right-to-left; experimental; PMID:15284342, PMID:15929723, PMID:24077989); CNGB3, Cyclic nucleotide-gated channel beta-3 (Q9NQW8; experimental; PMID:12815043); RHCG, Ammonium transporter Rh type C (Q9UBD6; physiological direction left-to-right and right-to-left; experimental; PMID:11062476, PMID:14761968, PMID:15929723, PMID:16477434, PMID:16580862, PMID:24077989); HCN2, Potassium/sodium hyperpolarization-activated cyclic nucleotide-gated channel 2 (Q9UL51; by similarity)
- Laccaria bicolor (strain S238N-H82 / ATCC MYA-4686) (Bicoloured deceiver) (Laccaria laccata var. bicolor): Lacbi1:317173, Aquaporin Lacbi1:317173 (B0D4J9; experimental; PMID:21352231); Lacbi1:387054, Aquaporin Lacbi1:387054 (B0DAC6; experimental; PMID:21352231); Lacbi1:391485, Aquaporin Lacbi1:391485 (B0DLE4; experimental; PMID:21352231); Lacbi1:392091, Aquaporin Lacbi1:392091 (B0DMR6; experimental; PMID:21352231)
- Mus musculus (Mouse): Cngb1, Cyclic nucleotide-gated channel beta-1 (E1AZ71; by similarity); Kcnk1, Potassium channel subfamily K member 1 (O08581; by similarity); Hcn2, Potassium/sodium hyperpolarization-activated cyclic nucleotide-gated channel 2 (O88703; by similarity); Cnga1, Cyclic nucleotide-gated channel alpha-1 (P29974; by similarity); Chrna7, Neuronal acetylcholine receptor subunit alpha-7 (P49582; by similarity); Aqp8, Aquaporin-8 (P56404; experimental; PMID:16624991); Cnga4, Cyclic nucleotide-gated channel alpha-4 (Q3UW12; by similarity); Cnga2, Cyclic nucleotide-gated channel alpha-2 (Q62398; by similarity); Rhbg, Ammonium transporter Rh type B (Q8BUX5; physiological direction left-to-right and right-to-left; experimental; PMID:15353405, PMID:20592240, PMID:27681563); Aqp6, Aquaporin-6 (Q8C4A0; by similarity); Aqp9, Aquaporin-9 (Q9JJJ3; by similarity); Cnga3, Cyclic nucleotide-gated channel alpha-3 (Q9JJZ8; by similarity); Cngb3, Cyclic nucleotide-gated channel beta-3 (Q9JJZ9; by similarity); Rhag, Ammonium transporter Rh type A (Q9QUT0; experimental; PMID:19807729); Rhcg, Ammonium transporter Rh type C (Q9QXP0; physiological direction left-to-right and right-to-left; by similarity); Cldn15, Claudin-15 (Q9Z0S5; by similarity); Cldn10, Claudin-10 (Q9Z0S6; by similarity)
- Plasmodium falciparum (isolate 3D7): AQP, Aquaglyceroporin (Q8II36; experimental; PMID:16889642)
- Rattus norvegicus (Rat): Cngb1, Cyclic nucleotide-gated channel beta-1 (A0A8I5ZN27; by similarity); Cldn15, Claudin-15 (D3ZQJ0; by similarity); Aqp8, Aquaporin-8 (P56405; experimental; PMID:15988592, PMID:16624991, PMID:17189259); Aqp9, Aquaporin-9 (P56627; curator inference; PMID:15988592); Cnga2, Cyclic nucleotide-gated channel alpha-2 (Q00195; by similarity); Chrna7, Neuronal acetylcholine receptor subunit alpha-7 (Q05941; by similarity); Cnga1, Cyclic nucleotide-gated channel alpha-1 (Q62927; by similarity); Cnga4, Cyclic nucleotide-gated channel alpha-4 (Q64359; by similarity); Rhbg, Ammonium transporter Rh type B (Q68FT6; physiological direction left-to-right and right-to-left; by similarity); Rhag, Ammonium transporter Rh type A (Q7TNK7; by similarity); Rhcg, Ammonium transporter Rh type C (Q7TNN9; physiological direction left-to-right and right-to-left; by similarity); Cnga3, Cyclic nucleotide-gated channel alpha-3 (Q9ER33; by similarity); Hcn2, Potassium/sodium hyperpolarization-activated cyclic nucleotide-gated channel 2 (Q9JKA9; experimental; PMID:21796099); Aqp6, Aquaporin-6 (Q9WTY0; curator inference; PMID:23485707); Kcnk1, Potassium channel subfamily K member 1 (Q9Z2T2; by similarity)
- Canis lupus familiaris (Dog) (Canis familiaris): CNGA1, Cyclic nucleotide-gated channel alpha-1 (Q28279; by similarity); RHCG, Ammonium transporter Rh type C (Q3BCQ4; physiological direction left-to-right and right-to-left; by similarity); RHAG, Ammonium transporter Rh type A (Q3BCQ5; by similarity); RHBG, Ammonium transporter Rh type B (Q4VUI0; physiological direction left-to-right and right-to-left; by similarity); CNGB3, Cyclic nucleotide-gated channel beta-3 (Q8MJD7; by similarity)
- Cavia porcellus (Guinea pig): KCNK1, Potassium channel subfamily K member 1 (Q8R454; by similarity)
- Gallus gallus (Chicken): CHRNA7, Neuronal acetylcholine receptor subunit alpha-7 (P22770; by similarity)
- Gorilla gorilla gorilla (Western lowland gorilla): RHBG, Ammonium transporter Rh type B (Q8WMW2; physiological direction left-to-right and right-to-left; by similarity)
- Macaca mulatta (Rhesus macaque): RHCG, Ammonium transporter Rh type C (Q20CR3; physiological direction left-to-right and right-to-left; by similarity); CHRNA7, Neuronal acetylcholine receptor subunit alpha-7 (Q866A2; by similarity); RHBG, Ammonium transporter Rh type B (Q8WNQ6; physiological direction left-to-right and right-to-left; by similarity)
- Oryctolagus cuniculus (Rabbit): CNGA2, Cyclic nucleotide-gated channel alpha-2 (Q28718; by similarity); KCNK1, Potassium channel subfamily K member 1 (Q5UE96; by similarity); RHCG, Ammonium transporter Rh type C (Q95JD3; physiological direction left-to-right and right-to-left; by similarity); RHBG, Ammonium transporter Rh type B (Q95JD4; physiological direction left-to-right and right-to-left; by similarity)
- Pan troglodytes (Chimpanzee): RHCG, Ammonium transporter Rh type C (Q3BCQ7; physiological direction left-to-right and right-to-left; by similarity); RHBG, Ammonium transporter Rh type B (Q95M74; physiological direction left-to-right and right-to-left; by similarity)
- Papio hamadryas (Hamadryas baboon): RHBG, Ammonium transporter Rh type B (Q8WNQ5; physiological direction left-to-right and right-to-left; by similarity)
- Pongo abelii (Sumatran orangutan) (Pongo pygmaeus abelii): RHCG, Ammonium transporter Rh type C (Q5NVA3; physiological direction left-to-right and right-to-left; by similarity); CLDN10, Claudin-10 (Q5R8E5; by similarity); KCNK1, Potassium channel subfamily K member 1 (Q5RD07; by similarity)
- Pongo pygmaeus (Bornean orangutan): RHBG, Ammonium transporter Rh type B (Q8WMW0; physiological direction left-to-right and right-to-left; by similarity)
- Sus scrofa (Pig): RHCG, Ammonium transporter Rh type C (Q19KI0; physiological direction left-to-right and right-to-left; by similarity); RHBG, Ammonium transporter Rh type B (Q95M75; physiological direction left-to-right and right-to-left; by similarity)

Literature: PMID:7512693, PMID:24077989, PMID:9234685, PMID:14686953, PMID:15361618, PMID:12481062, PMID:16806203, PMID:27681563, PMID:15988592, PMID:20592240
